Reaction: D-Galactonate <-> H2O + 2-Dehydro-3-deoxy-D-galactonate (SABIO-RK)
Pathways: Galactose metabolism; Metabolic pathways; Microbial metabolism in diverse environments
KEGG Reaction: R03033
MetaNetX Reaction: MNXR99957
Rhea Reaction: 18649
MetaCyc Reaction: GALACTONDEHYDRAT-RXN

Sulfolobus solfataricus: gluconate dehydratase (EC 4.2.1.39). Source: Gluconate dehydratase from the promiscuous Entner-Doudoroff pathway in Sulfolobus solfataricus (PMID 15474024).
  - D-Galactonate => 2-Dehydro-3-deoxy-D-galactonate + H2O; pH 6, 70 °C; kcat 1.08 ± 0.01 s^-1, Km(D-Galactonate) 0.00081 ± 4e-05 M, kcat/Km(D-Galactonate) 1330 M^-1 s^-1